# mitochondrion outer membrane
Organism: Homo sapiens
Source: Ramilowski location, location

Members (86):
ABCB6, ACSL1, ACSL3, ACSL4, ACSL5, ACSL6, AIFM2, BAD, BCL2, BNIP3, BNIP3L, BRI3BP, CISD1, CISD2, CPT1A, CPT1B, CPT1C, CYB5R3, DDX3X, DMPK, DNM1L, FIS1, FUNDC1, GDAP1, GIMAP5, GK, GK2, GPAM, GPAT2, HADHB, HK1, KMO, LETMD1, MAOA, MAOB, MARCHF5, MAVS, MFF, MFN1, MFN2, MGARP, MGST1, MIEF1, MIEF2, MLXIP, MSTO1, MTARC1, MTARC2, MTOR, MTX2
MUL1, MYO19, NLRX1, PGAM5, PGR, PI4KB, PINK1, PLD6, RHOT1, RHOT2, RMDN3, RNF185, RPS6KB1, RSAD2, SAMM50, SH3GLB1, SLC44A1, SNN, SPATA18, STING1, TOMM20, TOMM20L, TOMM22, TOMM34, TOMM40, TOMM40L, TOMM5, TOMM6, TOMM7, TOMM70, USP30, VAMP1, VAT1, VDAC1, VDAC2, VDAC3